Regulon: ModE regulon
Species: Hahella chejuensis KCTC 2396
Database: RegPrecise 3
Biological process: Molybdenum homeostasis
Effector: Molybdate
Regulator family: ModE
Regulator locus tag: HCH_02455
Regulog: ModE - Oceanospirillales/Alteromonadales
Regulator type: Transcription factor
Regulation mode: repressor (activator)
Size: 2 genes in 1 operons
Method: comparative genomics reconstruction; positions are relative to the first gene's start codon

Regulated operons:
- modE-modA. Site: AGCGTTATATAGAATACTATATAGCGCT at -80 (score 6.2). Genes: modE (HCH_02455): Molybdate-responsive transcriptional regulator ModE; modA (HCH_02454): Molybdate ABC transporter, substrate-binding protein.
